Immune dysregulation, neurodevelopmental defects, and colitis
KEGG disease H03013
Category: Immune system disease

Immune dysregulation, neurodevelopmental defects, and colitis (IDNDC) is a novel syndrome characterized by eye and brain abnormalities, inflammatory bowel disease, immune dysregulation, and other developmental issues. Biallelic mutations in ITGAV have been identified in patients. ITGAV encodes Integrin alpha V subunit. It is suggested that the reduction of functional integrin alpha V resulted in the dysregulation of several pathways including TGF-beta-dependent signaling and alpha(v)beta(3)-regulated immune signaling.

## Genes
ITGAV (integrin subunit alpha V)

## Classification
Human diseases in ICD-11 classification > 04 Diseases of the immune system > Primary immunodeficiencies > 4A01  Primary immunodeficiencies due to disorders of adaptive immunity

## Cross-references
ICD-11: 4A01.2Y
OMIM: 621375

## References
Ghasempour S et al. Human ITGAV variants are associated with immune dysregulation, brain abnormalities, and colitis. J Exp Med 221:277074 (2024) doi:10.1084/jem.20240546
